Curated chemical-gene interactions, Comparative Toxicogenomics Database
Organism: Gallus gallus

The compound results in increased activity of protein:
- CHRNA7 (PMID 14608492)

The compound results in increased secretion of protein:
- INS (PMID 12734786)

Interactions in context:
- the compound binds to and results in increased activity of [CHRNA2 protein binds to CHRNA5 protein binds to CHRNB2 protein] (PMID 10908297)
- the compound binds to and results in increased activity of [CHRNA4 protein binds to CHRNB2 protein] (PMID 10908297)
- the compound results in increased activity of [CHRNA4 protein co-treated with CHRNB2 protein] (PMID 14608492)
- nereistoxin inhibits the reaction [the compound results in increased activity of [CHRNA4 protein co-treated with CHRNB2 protein]] (PMID 14608492)
- Barium promotes the reaction [the compound results in increased activity of CHRNA7 protein] (PMID 16533908)
- Calcium promotes the reaction [the compound results in increased activity of CHRNA7 protein] (PMID 16533908)
- nereistoxin inhibits the reaction [the compound results in increased activity of CHRNA7 protein] (PMID 14608492)
- Strontium promotes the reaction [the compound results in increased activity of CHRNA7 protein] (PMID 16533908)
- the compound results in increased activity of [NACHRALPHA1 protein binds to CHRNB2 protein] (PMID 24291321)
- the compound results in increased activity of [NACHRALPHA1 protein co-treated with CHRNB2 protein] (PMID 14608492)
- the compound results in increased activity of [NACHRALPHA2 protein co-treated with CHRNB2 protein] (PMID 14608492)
- nereistoxin inhibits the reaction [the compound results in increased activity of [NACHRALPHA1 protein co-treated with CHRNB2 protein]] (PMID 14608492)
- nereistoxin inhibits the reaction [the compound results in increased activity of [NACHRALPHA2 protein co-treated with CHRNB2 protein]] (PMID 14608492)
- Diazoxide inhibits the reaction [the compound results in increased secretion of INS protein] (PMID 12734786)
- LEP protein inhibits the reaction [the compound results in increased secretion of INS protein] (PMID 12734786)
- Tolbutamide inhibits the reaction [LEP protein inhibits the reaction [the compound results in increased secretion of INS protein]] (PMID 12734786)

Effects on cell and tissue processes:
- the compound results in increased skeletal muscle contraction, in Back, Muscle, Skeletal (PMID 23545348)
- alpha-elapitoxin-Pc1, Pseudechis colletti inhibits the reaction [the compound results in increased skeletal muscle contraction], in Back, Muscle, Skeletal (PMID 23545348)
- NTN1 protein inhibits the reaction [Nitroprusside inhibits the reaction [the compound inhibits the reaction [Phenylephrine results in increased vasoconstriction]]], in Aorta, Endothelial Cells (PMID 29059224)
- NTN1 protein inhibits the reaction [Streptozocin inhibits the reaction [the compound inhibits the reaction [Phenylephrine results in increased vasoconstriction]]], in Aorta, Endothelial Cells (PMID 29059224)

Compound: Acetylcholine (MeSH D000109)
